# Transferred to 1.1.1.306
EC 1.2.1.66
Class: Oxidoreductases > Acting on the aldehyde or oxo group of donors > With NAD+ or NADP+ as acceptor

Comment
Transferred entry: mycothiol-dependent formaldehyde dehydrogenase. Now EC 1.1.1.306, S-(hydroxymethyl)mycothiol dehydrogenase

History
EC 1.2.1.66 created 2000, deleted 2010
